Organism: Homo sapiens
Source: PhosphoSitePlus regulatory sites

Modified sites with a known effect (2):
- S582 phosphorylation: LWHFRYEsLKHPKAY | domain PI3Ka | function: molecular association, regulation; enzymatic activity, induced | process: signaling pathway regulation | protein binding: PIK3R6 (disrupted) | note: GPCR-mediated p110gamma signaling; disrupts immune cell responses activated by G protein-coupled receptors (GPCRs) | PMID 23824069
- T1024 phosphorylation: YLALRHHtNLLIILF | domain PI3_PI4_kinase | function: enzymatic activity, inhibited | note: inhibits PIP3 production, enhances B-AR density, improves cardiac function in heart failure | PMID 21474070

Protein: PIK3CG (phosphatidylinositol-4,5-bisphosphate 3-kinase catalytic subunit gamma)
Protein type: Autophagy; Carbohydrate Metabolism - inositol phosphate; EC 2.7.1.153; EC 2.7.11.1; KINASE; Kinase, lipid; Motility/polarity/chemotaxis; Protein kinase, Ser/Thr (non-receptor)
UniProt: P48736
